PAX7 (paired box 7)
Signalling relations curated in SPIKE. Organism: Homo sapiens.

Member of: PAX (family)
Interacts with: AKR1B1 (Y2H) [PMID 17145710]; NCK1 [PMID 17474147]; FYN [PMID 17474147]; SLK [PMID 17474147]; CRK [PMID 17474147]; AKR1A1 (IP) [PMID 17353931]; SRC [PMID 17474147]; NCOA1 [PMID 17474147]; AHSA1 [PMID 17474147]